Biotin biosynthesis in Leptothrix cholodnii (strain ATCC 51168 / LMG 8142 / SP-6) (Leptothrix discophora (strain SP-6))

Class: Cofactor biosynthesis

Member: 8-amino-7-oxononanoate synthase, gene bioF (Lcho_3642), UniProt B1Y500, EC 2.3.1.47
  6-carboxyhexanoyl-[ACP] + L-alanine + H(+) = (8S)-8-amino-7-oxononanoate + holo-[ACP] + CO2 [RHEA:42288]
  Cofactors: pyridoxal 5'-phosphate
  Evidence for the pathway: by sequence model

Sub-pathway: biotin from 7,8-diaminononanoate
Step 2 of 2: Biotin synthase, gene bioB (Lcho_3644), UniProt B1Y502, EC 2.8.1.6
  (4R,5S)-dethiobiotin + (sulfur carrier)-SH + 2 reduced [2Fe-2S]-[ferredoxin] + 2 S-adenosyl-L-methionine = (sulfur carrier)-H + biotin + 2 5'-deoxyadenosine + 2 L-methionine + 2 oxidized [2Fe-2S]-[ferredoxin] [RHEA:22060]
  Cofactors: [4Fe-4S] cluster, [2Fe-2S] cluster
  Function: Catalyzes the conversion of dethiobiotin (DTB) to biotin by the insertion of a sulfur atom into dethiobiotin via a radical-based mechanism.
  Evidence for the pathway: by sequence model
